Pathway: tetrahydrofolate interconversion
Organism: Bacillus cereus (strain B4264)

Class: One-carbon metabolism

Member: Bifunctional protein FolD, gene folD (BCB4264_A4291), UniProt B7HB52, EC 1.5.1.5, 3.5.4.9
  (6R)-5,10-methylene-5,6,7,8-tetrahydrofolate + NADP(+) = (6R)-5,10-methenyltetrahydrofolate + NADPH [RHEA:22812]
  (6R)-5,10-methenyltetrahydrofolate + H2O = (6R)-10-formyltetrahydrofolate + H(+) [RHEA:23700]
  Evidence for the pathway: by sequence model
Member: Serine hydroxymethyltransferase, gene glyA (BCB4264_A5438), UniProt B7HFL3, EC 2.1.2.1
  (6R)-5,10-methylene-5,6,7,8-tetrahydrofolate + glycine + H2O = (6S)-5,6,7,8-tetrahydrofolate + L-serine [RHEA:15481]
  Cofactors: pyridoxal 5'-phosphate
  Location: Cytoplasm
  Function: Catalyzes the reversible interconversion of serine and glycine with tetrahydrofolate (THF) serving as the one-carbon carrier. This reaction serves as the major source of one-carbon groups required for the biosynthesis of purines, thymidylate, methionine, and other important biomolecules. Also exhibits THF-independent aldolase activity toward beta-hydroxyamino acids, producing glycine and aldehydes, via a retro-aldol mechanism.
  Evidence for the pathway: by sequence model
